MNXR111788: selenophosphate:O-phospho-L-seryl-tRNA(Sec) selenium transferase

Reaction: selenophosphate (MNXM1339) + O-Phosphoseryl-tRNA(Sec) (MNXM733806) + H2O (WATER) = H(+) (MNXM1) + L-Selenocysteinyl-tRNA(Sec) (MNXM741408) + 2 phosphate (MNXM9)
Mass and charge balanced.
EC numbers: 2.9.1.2 (O-phospho-L-seryl-tRNA(Sec):L-selenocysteinyl-tRNA synthase)

The same reaction in each source database:
- KEGG R08224 (selenophosphate:O-phospho-L-seryl-tRNA(Sec) selenium transferase): O-Phosphoseryl-tRNA(Sec) + Selenophosphoric acid + H2O <=> L-Selenocysteinyl-tRNA(Sec) + 2 Orthophosphate
